2-hydroxyhexadecanoate (cpd25307) in ModelSEED biochemistry

formula C16H31O3, charge -1, mass 272.0; SMILES CCCCCCCCCCCCCCC(O)C(=O)[O-]; InChIKey JGHSBPIZNUXPLA-UHFFFAOYSA-M

Synonyms: 2-hydroxyhexadecanoic acid; 2-hydroxypalmitate; 2-hydroxypalmitic acid

MetaCyc CPD-8475; ChEBI 65097

Consumed in:
- ATP + CoA + 2-hydroxyhexadecanoate <=> PPi + AMP + 2-hydroxyhexadecanoyl-CoA (rxn51870)
- O2 + 2-hydroxyhexadecanoate => H2O2 + 2-oxohexadecanoate (rxn56431)